Organism: Homo sapiens
Source: CancerGeneCensus, tumour types somatic

Members (2):
1. CTNND1, ITGAV

Category: large intestine carcinoma